Ritodrine (USAN/INN)
KEGG drug D02359

[Properties]
* Formula: C17H21NO3
* Exact mass: 287.1521
* Mol weight: 287.35

[Efficacy]
* Tocolytic, beta2-Adrenergic receptor agonist

[Targets]
* ADRB2

[Pathways of the targets]
* Calcium signaling pathway (hsa04020)
* cAMP signaling pathway (hsa04024)
* Neuroactive ligand-receptor interaction (hsa04080)

[Class]
* Cardiovascular agent
* DG01456  Adrenergic receptor agonist
* DG01455  beta-Adrenergic receptor agonist
* DG01452  beta2-Adrenergic receptor agonist

[Classification]
* Anatomical Therapeutic Chemical (ATC) classification > G GENITO URINARY SYSTEM AND SEX HORMONES > G02 OTHER GYNECOLOGICALS > G02C OTHER GYNECOLOGICALS > G02CA Sympathomimetics, labour repressants > G02CA01 Ritodrine
* Drug groups > Cardiovascular agent > DG01456  Adrenergic receptor agonist > DG01455  beta-Adrenergic receptor agonist > DG01452  beta2-Adrenergic receptor agonist > DG00450  Ritodrine
* Target-based classification of drugs > G Protein-coupled receptors > Rhodopsin family > Adrenaline > ADRB2

[Comment]
* Same as: C07239
* ATC code: G02CA01
* Chemical structure group: DG00450
* Product (DG00450): D01263<JP>

[Cross-references]
* CAS: 26652-09-5
* PubChem: 7849418
* PDB-CCD: YIF[PDBj]
* LigandBox: D02359
* NIKKAJI: J243.804F
